PHKA1
Type: protein
Organism: Homo sapiens
Identifier: P46020
Protein name: Phosphorylase b kinase regulatory subunit alpha, skeletal muscle isoform

Targets:
PHKA1 down-regulates the activity of PHKG1 by binding. PMID 10487978
PHKA1 down-regulates the activity of PHKG2 by binding. PMID 10487978
PHKA1 up-regulates the activity of PHKA1 by phosphorylation at Ser985, Ser1007, Ser972. PMID 10487978